Pathway figure: Role and Therapeutic Perspectives of Sirtuin 3 in Cancer Metabolism Reprogramming, Metastasis, and Chemoresistance
Paper: The Role and Therapeutic Perspectives of Sirtuin 3 in Cancer Metabolism Reprogramming, Metastasis, and Chemoresistance. QingYi Zhao, et al. Front Oncol. 2022;12:910963. PMC9272524, F3
Text mining of the figure suggests these Homo sapiens genes: SIRT3, ACO2, MTDH, CDH1, SOD2
Text mining of the figure suggests these Mus musculus genes: Sirt3, Aco2, fa, Mtdh, Cdh1, Sod2

Caption: Signaling functions of SIRT3 relevant to cancer metastasis. (A) SIRT3 regulates cancer metastasis by modulating tumor metabolism reprogramming. As a tumor-suppressing protein, SIRT3 deacetylates and inactivates ACO2 to inhibit adipogenesis and cancer metastasis. As a tumor-promoting protein, SIRT3 deacetylates and activates ACC1 and the AMPK/PPAR pathway to mediate FA synthesis and promote cancer metastasis. (B) SIRT3 regulates cancer metastasis by modulating EMT. As a tumor-suppressing protein, SIRT3 up-regulates Twist and inhibits EMT-related markers such as E-cadherin, N-cadherin, and N-cadherin by affecting FOXO3α, AKT, and Wnt/β-catenin/FOXO3α pathway, thereby inhibiting EMT and cancer metastasis. As a tumor-promoting protein, SIRT3 regulates the NFκB/SIRT3/MnSOD pathway to promote EMT and cancer metastasis. (C) Other relevant mechanisms that SIRT3 participates in cancer metastasis. As a tumor-suppressing protein, SIRT3 regulates autophagy, and inhibits ROS production through SOD2 and the Src/FAK pathway, leading to suppression of cancer metastasis. As a tumor-promoting protein, SIRT3 deacetylates and regulates SOD2, MTHFD2, PKMYT1, and the SIRT3 axis of the UPRmt to promote cancer metastasis.
